CTP biosynthesis via de novo pathway in Halobacterium salinarum (strain ATCC 700922 / JCM 11081 / NRC-1) (Halobacterium halobium)

Class: Pyrimidine metabolism

Sub-pathway: UDP from UMP (UMPK route)
Step 1 of 1: Uridylate kinase, gene pyrH (VNG_2015C), UniProt Q9HNN8, EC 2.7.4.22
  UMP + ATP = UDP + ADP [RHEA:24400]
  Regulation: Inhibited by UTP.
  Location: Cytoplasm
  Function: Catalyzes the reversible phosphorylation of UMP to UDP.
  Evidence for the pathway: by sequence model

Sub-pathway: CTP from UDP
Step 2 of 2: CTP synthase, gene pyrG (VNG_1830G), UniProt Q9HP32, EC 6.3.4.2
  UTP + L-glutamine + ATP + H2O = CTP + L-glutamate + ADP + phosphate + 2 H(+) [RHEA:26426]
  L-glutamine + H2O = L-glutamate + NH4(+) [RHEA:15889]
  UTP + NH4(+) + ATP = CTP + ADP + phosphate + 2 H(+) [RHEA:16597]
  Regulation: Allosterically activated by GTP, when glutamine is the substrate; GTP has no effect on the reaction when ammonia is the substrate. The allosteric effector GTP functions by stabilizing the protein conformation that binds the tetrahedral intermediate(s) formed during glutamine hydrolysis. Inhibited by the product CTP, via allosteric rather than competitive inhibition.
  Function: Catalyzes the ATP-dependent amination of UTP to CTP with either L-glutamine or ammonia as the source of nitrogen. Regulates intracellular CTP levels through interactions with the four ribonucleotide triphosphates.
  Evidence for the pathway: by sequence model
